OR5AN1 (olfactory receptor, family 5, subfamily AN, member 1)
Signalling relations curated in SPIKE. Organism: Homo sapiens.

- Member of: Olfactory receptors-F5 (family)